A human disease entry

Genes:
- GNB2 (G protein subunit beta 2)

Pathways:
- GABAergic synapse (hsa04727)

Networks:
- Neuroactive ligand signaling (nt06544)

The disease described above: Neurodevelopmental disorder with hypotonia and dysmorphic facies
KEGG disease H02885
Category: Congenital malformation

Neurodevelopmental disorder with hypotonia and dysmorphic facies (NEDHYDF) is characterized by global developmental delay, intellectual disability, and dysmorphism. GNB2 mutations have been reported to cause this disease.

Parent group:
- Neurodevelopmental disorder with glutamatergic synapse dysfunction

Classification:
- Human diseases in ICD-11 classification > 20 Developmental anomalies > LD90  Conditions with disorders of intellectual development as a relevant clinical feature
- Pathway-based classification of diseases > Cellular process > nt06544  Neuroactive ligand signaling

Cross-references:
- ICD-11: LD90.Y
- OMIM: 619503

References:
- Tan NB et al. Recurrent de novo missense variants in GNB2 can cause syndromic intellectual disability. J Med Genet 59:511-516 (2022) doi:10.1136/jmedgenet-2020-107462
- Lansdon LA et al. Second patient with GNB2-related neurodevelopmental disease: Further evidence for a gene-disease association. Eur J Med Genet 64:104243 (2021) doi:10.1016/j.ejmg.2021.104243
